maysin biosynthesis (MetaCyc pathway; reactions matched in BKMS-react)

-  (EC 2.4.1): dTDP-beta-L-rhamnose + isoorientin = alpha-L-rhamnosylisoorientin + dTDP + H+
   note: natural substrates
   ids: MetaCyc RXN-9082
-  (EC 4.2.1): alpha-L-rhamnosylisoorientin = maysin + H2O
   note: This reaction occurs in multiple steps for which the intermediats are not characterized (identified); natural substrates
   ids: MetaCyc RXN-9085
Gene names in square brackets are Swiss-Prot proteins with that EC number.